Relations of Homo sapiens MORN3 in Comparative Toxicogenomics Database, through Pathway Commons
Pathway Commons computed the links between genes from records about chemicals. Many just mean that two genes share a chemical or a treatment in the cited papers.

MORN3 has its expression controlled by NOG [PMID 27188386]; TGFB1 [PMID 30165855].
MORN3 is affected by 17beta-estradiol [PMID 30165855, 31614463]; 2-palmitoylglycerol [PMID 37199045]; Arsenic [PMID 25304211]; BKM120 [PMID 36139627]; CGP 52608 [PMID 28238834]; S-(1,2-dichlorovinyl)-L-cysteine [PMID 35811015]; aflatoxin B1 [PMID 30157460]; aristolochic acid A [PMID 33212167]; bisphenol A [PMID 31601247]; dorsomorphin [PMID 27188386]; genistein [PMID 26865667]; sotorasib [PMID 36139627]; trametinib [PMID 36139627]; valproic acid [PMID 26272509, 27188386].
MORN3 is in a complex with RORA.